Organism: Methanosarcina mazei (strain ATCC BAA-159 / DSM 3647 / Goe1 / Go1 / JCM 11833 / OCM 88) (Methanosarcina frisia)

Sub-pathway: (S)-dihydroorotate from bicarbonate
Step 1 of 3: Carbamoyl phosphate synthase small chain, gene carA (MM_0039), UniProt Q8Q0U4, EC 6.3.5.5
  hydrogencarbonate + L-glutamine + 2 ATP + H2O = carbamoyl phosphate + L-glutamate + 2 ADP + phosphate + 2 H(+) [RHEA:18633]
  L-glutamine + H2O = L-glutamate + NH4(+) [RHEA:15889]
  Evidence for the pathway: by sequence model
Step 1 of 3: Carbamoyl phosphate synthase large chain, gene carB (MM_0038), UniProt P58944, EC 6.3.4.16, 6.3.5.5
  hydrogencarbonate + L-glutamine + 2 ATP + H2O = carbamoyl phosphate + L-glutamate + 2 ADP + phosphate + 2 H(+) [RHEA:18633]
  hydrogencarbonate + NH4(+) + 2 ATP = carbamoyl phosphate + 2 ADP + phosphate + 2 H(+) [RHEA:18029]
  Cofactors: Mg(2+), Mn(2+)
  Function: Large subunit of the glutamine-dependent carbamoyl phosphate synthetase (CPSase). CPSase catalyzes the formation of carbamoyl phosphate from the ammonia moiety of glutamine, carbonate, and phosphate donated by ATP, constituting the first step of 2 biosynthetic pathways, one leading to arginine and/or urea and the other to pyrimidine nucleotides. The large subunit (synthetase) binds the substrates ammonia (free or transferred from glutamine from the small subunit), hydrogencarbonate and ATP and carries out an ATP-coupled ligase reaction, activating hydrogencarbonate by forming carboxy phosphate which reacts with ammonia to form carbamoyl phosphate.
  Evidence for the pathway: by sequence model
Step 2 of 3: Aspartate carbamoyltransferase catalytic subunit, gene pyrB (MM_1213), UniProt Q8PXK5, EC 2.1.3.2
  carbamoyl phosphate + L-aspartate = N-carbamoyl-L-aspartate + phosphate + H(+) [RHEA:20013]
  Evidence for the pathway: by sequence model
Step 3 of 3: Dihydroorotase, gene pyrC (MM_2011), UniProt Q8PVF4, EC 3.5.2.3
  (S)-dihydroorotate + H2O = N-carbamoyl-L-aspartate + H(+) [RHEA:24296]
  Cofactors: Zn(2+)
  Function: Catalyzes the reversible cyclization of carbamoyl aspartate to dihydroorotate.
  Evidence for the pathway: by sequence model

Sub-pathway: orotate from (S)-dihydroorotate (NAD(+) route)
Step 1 of 1: Dihydroorotate dehydrogenase B (NAD(+)), catalytic subunit, gene pyrD (MM_1745), UniProt Q8PW56, EC 1.3.1.14
  (S)-dihydroorotate + NAD(+) = orotate + NADH + H(+) [RHEA:13513]
  Cofactors: FMN
  Location: Cytoplasm
Step 1 of 1: Probable dihydroorotate dehydrogenase B (NAD(+)), electron transfer subunit, gene pyrK (MM_1746), UniProt Q8PW55
  Cofactors: [2Fe-2S] cluster, FAD
  Function: Responsible for channeling the electrons from the oxidation of dihydroorotate from the FMN redox center in the PyrD type B subunit to the ultimate electron acceptor NAD(+).
  Evidence for the pathway: by sequence model

Sub-pathway: UMP from orotate
Step 1 of 2: Orotate phosphoribosyltransferase, gene pyrE (MM_0142), UniProt Q8Q0J4, EC 2.4.2.10
  orotidine 5'-phosphate + diphosphate = orotate + 5-phospho-alpha-D-ribose 1-diphosphate [RHEA:10380]
  Cofactors: Mg(2+)
  Evidence for the pathway: by sequence model
Step 2 of 2: Orotidine 5'-phosphate decarboxylase, gene pyrF (MM_2083), UniProt Q8PV88, EC 4.1.1.23
  orotidine 5'-phosphate + H(+) = UMP + CO2 [RHEA:11596]
  Function: Catalyzes the decarboxylation of orotidine 5'-monophosphate (OMP) to uridine 5'-monophosphate (UMP).
  Evidence for the pathway: by sequence model

Pathway: UMP biosynthesis via de novo pathway (pyrimidine metabolism) in Methanosarcina mazei (strain ATCC BAA-159 / DSM 3647 / Goe1 / Go1 / JCM 11833 / OCM 88) (Methanosarcina frisia).
